dTDP-glucose 4,6-dehydratase 2 (rffG, UniProt P27830)

Organism: Escherichia coli K-12
Cofactors: NAD
EC: 4.2.1.46

Function:
Involved in dTDP-glucose 4,6-dehydratase activity. Catalyzes the dehydration of dTDP-D-glucose to form dTDP-6-deoxy-D-xylo-4-hexulose via a three-step process involving oxidation, dehydration and reduction.

Reactions catalysed:
dTDP-D-glucose => dTDP-4-dehydro-6-deoxy-D-glucose + Water